Automatic matches of the figure's words to Homo sapiens gene names (unchecked): UBE2L3, SHARPIN, OTULIN, CYLD, SPATA2, MAVS, IRF3

Caption: Schematic model of the major Met1-Ub-controlled pathways activated by pathogens, and of the bacterial and viral effectors that modulate the Met1-Ub machinery. Activation of receptors by cytokines or molecular patterns from microbes leads to the formation of Met1-Ub and ultimately transmission of signals from the activated receptor to initiate anti-bacterial autophagy or transcription factor activation via nuclear factor-κB (NF-κB) and interferon response factor 3 (IRF3). Red arrows and lines denote where in the pathway the effectors exert their function. The pathogen effectors depicted target Met1-Ub in various direct or indirect ways. Abbreviations: HBx hepatitis B virus X protein, IpaH1.4 invasion plasmid antigen H1.4, IpaH2.5 invasion plasmid antigen H2.5, IRF7 interferon regulatory factor 7, LMP1 latent membrane protein 1, MAVS mitochondrial antiviral-signalling protein, NS3 non-structural protein 3, NSP1α non-structural protein 1α, Nsp11 non-structural protein 11, OspG outer Shigella protein G, PPE60 proline–proline–glutamate motifs 60, RavD region allowing vacuole colocalization D, SopE Salmonella outer protein E, Tax trans-activator protein X.
Paper: The Met1-linked ubiquitin machinery in inflammation and infection. Berthe Katrine Fiil, et al. Cell Death Differ. 2021 Jan 20 ;28(2):557-569. PMC7816137, F4
Pathway figure: Met1-linked ubiquitin machinery in inflammation and infection
